MNXR153472: Fructose 6-phosphate aldolase

Reaction: beta-D-fructose 6-phosphate + 2 H(+) = glyceraldehyde 3-phosphate + dihydroxyacetone
Mass and charge balanced.
EC numbers: 4.1.2

The same reaction in each source database:
- BiGG F6PA (Fructose 6-phosphate aldolase): Dihydroxyacetone + Glyceraldehyde 3-phosphate = D-Fructose 6-phosphate
